Curated chemical-gene interactions, Comparative Toxicogenomics Database
Organism: organism not stated

The compound results in decreased activity of protein:
- PNPLA6 (PMID 23085349)

Compound: 2-(2-cresyl)-4H-1-3-2-benzodioxaphosphorin-2-oxide (MeSH C000516)
